Molybdopterin biosynthesis in Synechococcus sp. (strain CC9605)

Class: Cofactor biosynthesis

Member: GTP 3',8-cyclase, gene moaA (Syncc9605_2640), UniProt Q3AGB7, EC 4.1.99.22
  GTP + AH2 + S-adenosyl-L-methionine = (8S)-3',8-cyclo-7,8-dihydroguanosine 5'-triphosphate + 5'-deoxyadenosine + L-methionine + A + H(+) [RHEA:49576]
  Cofactors: [4Fe-4S] cluster
  Function: Catalyzes the cyclization of GTP to (8S)-3',8-cyclo-7,8-dihydroguanosine 5'-triphosphate.
  Evidence for the pathway: by sequence model
